Reaction: retinal (MNXM1105989) + NADP(+) (MNXM5) + H2O (WATER) = retinol (MNXM729111) + O2 (MNXM735438) + NADPH (MNXM738702)
Not balanced or not checked.
Compounds:
- retinal (MNXM1105989; chebi:15035), C20H28O, charge 0, SMILES CC(C=CC=C(C)C=CC1=C(C)CCCC1(C)C)=CC=O
- NADP(+) (MNXM5; chebi:58349), C21H25N7O17P3, charge -3, SMILES NC(=O)C1=CC=C[N+]([C@@H]2O[C@H](COP(=O)([O-])OP(=O)([O-])OC[C@H]3O[C@@H](N4C=NC5=C4N=CN=C5N)[C@H](OP(=O)([O-])[O-])[C@@H]3O)[C@@H](O)[C@H]2O)=C1
- H2O (WATER; mnx:WATER), H2O, charge 0, SMILES [H]O[H]
- retinol (MNXM729111; chebi:50211), C20H30O, charge 0, SMILES CC(C=CC1=C(C)CCCC1(C)C)=CC=CC(C)=CCO
- O2 (MNXM735438; chebi:15379), O2, charge 0, SMILES O=O
- NADPH (MNXM738702; chebi:57783), C21H26N7O17P3, charge -4, SMILES NC(=O)C1=CN([C@@H]2O[C@H](COP(=O)([O-])OP(=O)([O-])OC[C@H]3O[C@@H](N4C=NC5=C4N=CN=C5N)[C@H](OP(=O)([O-])[O-])[C@@H]3O)[C@@H](O)[C@H]2O)C=CC1

The same reaction in each source database:
- SABIO-RK: H+ + NADPH + O2 + Retinol = H2O + NADP+ + all-trans-Retinal

Names: unspecific monooxygenase
EC numbers: 1.14.14.1 (unspecific monooxygenase)
Source identifiers: SABIO-RK 14187
MetaNetX MNXR172085
